CRISPR-associated protein Csx10
KEGG ortholog K19134
Symbol: csx10
